Reaction: H2O + Chloroacetyl chloride <-> Chloroacetic acid (SABIO-RK)
Pathways: Metabolism of xenobiotics by cytochrome P450
KEGG Reaction: R07096